SynGO synapse annotation of Rpl14
Organism: Mus musculus
Type: Gene Ontology causal activity model
Rationale: 14/5/2018 Pim rule: NAS_CPLX_1 rationale: Polyribosomes are present in dendritic spines (PMID:12165474, electron microscopy). RL14 is a generally accepted constituent of the ribosome. No functions of RL14 are known independent from the ribosomal complex. Inference to term 'ribosome (GO:0005840)' part_of 'postsynapse (GO:0098794)' is trivial. C_ref CC: PMID:12165474 (dendritic spine head) P_inf CC: SynGO ID #3142 P_inf CC additional: - Bayes et al.(2012), PMID:23071613, TableS1, prep:psd - Collins et al.(2006), PMID:16635246, consensus, prep:psd - Distler et al.(2014), PMID:25211037, Table S1, prep:synapse Complex membership: RL14 protein is a fixed member of the 60S ribosomal subunit complex. - Shown in crystal structure (PMID:28138070, see Fig.1, name: el14) - GO annotations to 'structural constituent of ribosome' (ISO and IEA). Experimental description: "In-depth protein profiling of the postsynaptic density from mouse hippocampus using data-independent acquisition proteomics."
Gene products: Rpl14

Annotated activities:
1. activity of Rpl14 [author statement without traceable support: PMID 25211037]
   occurs in: ribosome (part of postsynapse) [PMID 25211037]